Organism: Nitrosococcus oceani (strain ATCC 19707 / BCRC 17464 / JCM 30415 / NCIMB 11848 / C-107)

Sub-pathway: (S)-tetrahydrodipicolinate from L-aspartate
Step 3 of 4: 4-hydroxy-tetrahydrodipicolinate synthase, gene dapA (Noc_2524), UniProt Q3J869, EC 4.3.3.7
  L-aspartate 4-semialdehyde + pyruvate = (2S,4S)-4-hydroxy-2,3,4,5-tetrahydrodipicolinate + H2O + H(+) [RHEA:34171]
  Location: Cytoplasm
  Function: Catalyzes the condensation of (S)-aspartate-beta-semialdehyde [(S)-ASA] and pyruvate to 4-hydroxy-tetrahydrodipicolinate (HTPA).
  Evidence for the pathway: by sequence model
Step 4 of 4: 4-hydroxy-tetrahydrodipicolinate reductase, gene dapB (Noc_2809), UniProt Q3J7E0, EC 1.17.1.8
  (S)-2,3,4,5-tetrahydrodipicolinate + NAD(+) + H2O = (2S,4S)-4-hydroxy-2,3,4,5-tetrahydrodipicolinate + NADH + H(+) [RHEA:35323]
  (S)-2,3,4,5-tetrahydrodipicolinate + NADP(+) + H2O = (2S,4S)-4-hydroxy-2,3,4,5-tetrahydrodipicolinate + NADPH + H(+) [RHEA:35331]
  Location: Cytoplasm
  Function: Catalyzes the conversion of 4-hydroxy-tetrahydrodipicolinate (HTPA) to tetrahydrodipicolinate.
  Evidence for the pathway: by sequence model

Sub-pathway: LL-2,6-diaminopimelate from (S)-tetrahydrodipicolinate (succinylase route)
Step 1 of 3: 2,3,4,5-tetrahydropyridine-2,6-dicarboxylate N-succinyltransferase, gene dapD (Noc_2125), UniProt Q3J9B1, EC 2.3.1.117
  (S)-2,3,4,5-tetrahydrodipicolinate + succinyl-CoA + H2O = (S)-2-succinylamino-6-oxoheptanedioate + CoA [RHEA:17325]
  Location: Cytoplasm
  Evidence for the pathway: by sequence model
Step 3 of 3: Succinyl-diaminopimelate desuccinylase, gene dapE (Noc_2126), UniProt Q3J9B0, EC 3.5.1.18
  N-succinyl-(2S,6S)-2,6-diaminopimelate + H2O = (2S,6S)-2,6-diaminopimelate + succinate [RHEA:22608]
  Cofactors: Zn(2+), Co(2+)
  Function: Catalyzes the hydrolysis of N-succinyl-L,L-diaminopimelic acid (SDAP), forming succinate and LL-2,6-diaminopimelate (DAP), an intermediate involved in the bacterial biosynthesis of lysine and meso-diaminopimelic acid, an essential component of bacterial cell walls.
  Evidence for the pathway: by sequence model

Sub-pathway: DL-2,6-diaminopimelate from LL-2,6-diaminopimelate
Step 1 of 1: Diaminopimelate epimerase, gene dapF (Noc_0316), UniProt Q3JEA2, EC 5.1.1.7
  (2S,6S)-2,6-diaminopimelate = meso-2,6-diaminopimelate [RHEA:15393]
  Location: Cytoplasm
  Evidence for the pathway: by sequence model

Pathway: L-lysine biosynthesis via DAP pathway (amino-acid biosynthesis) in Nitrosococcus oceani (strain ATCC 19707 / BCRC 17464 / JCM 30415 / NCIMB 11848 / C-107).
